AMP biosynthesis via de novo pathway in Schistosoma japonicum (Blood fluke)

Class: Purine metabolism

Sub-pathway: AMP from IMP
Step 1 of 2: Adenylosuccinate synthetase, UniProt Q5D8V5, EC 6.3.4.4
  IMP + L-aspartate + GTP = N(6)-(1,2-dicarboxyethyl)-AMP + GDP + phosphate + 2 H(+) [RHEA:15753]
  Cofactors: Mg(2+)
  Location: Cytoplasm
  Function: Plays an important role in the de novo pathway and in the salvage pathway of purine nucleotide biosynthesis. Catalyzes the first committed step in the biosynthesis of AMP from IMP (By similarity).
  Evidence for the pathway: by sequence model
